Pathway: 5-phospho-alpha-D-ribose 1-diphosphate biosynthesis
Organism: Salmonella arizonae (strain ATCC BAA-731 / CDC346-86 / RSK2980)

Class: Metabolic intermediate biosynthesis

Sub-pathway: 5-phospho-alpha-D-ribose 1-diphosphate from D-ribose 5-phosphate (route II)
Step 3 of 3: Ribose 1,5-bisphosphate phosphokinase PhnN, gene phnN (SARI_03381), UniProt A9MGI9, EC 2.7.4.23
  alpha-D-ribose 1,5-bisphosphate + ATP = 5-phospho-alpha-D-ribose 1-diphosphate + ADP [RHEA:20109]
  Evidence for the pathway: by sequence model
